hsa-miR-937-3p
Homo sapiens, miRTarBase

Content: experimentally tested microRNA to target interactions; genes are those of the organism named

Repressed targets with strong evidence (2):
- FOXQ1 (forkhead box Q1): PAR-CLIP, luciferasereporterassay, westernblotting, qrt-pcr; PMID 31417280
- SOX11 (SRY-box transcription factor 11): Luciferase reporter assay, Western blotting, qRT-PCR, Immunohistochemistry (IHC), Immunofluorescence (site GUGAGGCUGUUGUGUGCGCGGAU); PMID 35033084

Weak evidence from CLASH, PMID 23622248 (3):
- CPOX (coproporphyrinogen oxidase)
- DCAF8 (DDB1 and CUL4 associated factor 8)
- GLUL (glutamate-ammonia ligase)

Weak evidence from HITS-CLIP, PMID 19536157 (1):
CAMK2N2

Weak evidence from HITS-CLIP, PMID 23313552 (1):
CBFA2T3

Weak evidence from HITS-CLIP, PMID 27418678 (1):
- MON1B (MON1 vesicular trafficking associated B)

Weak evidence from PAR-CLIP, PMID 21572407 (1):
- TNRC18P2 (trinucleotide repeat containing 18 pseudogene 2)

Weak evidence from PAR-CLIP, PMID 23592263 (1):
- PEX6 (peroxisomal biogenesis factor 6)

Weak evidence from PAR-CLIP, PMID 26701625 (2):
GDF15, NACC1
